# SUDS3 (SIN3A corepressor complex component SDS3)

Organism: Homo sapiens
Source: CollecTRI2
Regulator class: candidate transcription cofactor
Content: signed links from curated resources and from text mining of abstracts (ExTRI2); counts in brackets are statements of an increase or a decrease

Activated targets (7):
- SOX2 (SRY-box transcription factor 2): ExTRI2; PMID 23123966
- ELF5 (E74 like ETS transcription factor 5): ExTRI2; PMID 23123966
- NANOG (Nanog homeobox): ExTRI2; PMID 23123966
- CDX2 (caudal type homeobox 2): ExTRI2; PMID 23123966
- EOMES (eomesodermin): ExTRI2; PMID 23123966
- SOX17 (SRY-box transcription factor 17): ExTRI2; PMID 23123966
- HDAC9 (histone deacetylase 9): ExTRI2; PMID 21239494

Repressed targets (3):
- EGFR (epidermal growth factor receptor): ExTRI2; PMID 19070953
- S100A4 (S100 calcium binding protein A4): ExTRI2; PMID 22981438
- ZBTB7B (zinc finger and BTB domain containing 7B): ExTRI2; PMID 22981438

Targets with no sign in the literature, given a positive sign by the database's default rules (2):
- HDAC1 (histone deacetylase 1): ExTRI2; PMID 18490440
- IFNB1 (interferon beta 1): NTNU Curated; PMID 18225953
